PPA1 (Homo sapiens): relations recorded in HumanCyc
These relations were computed from reaction records, so a cited paper may support only one of the underlying steps.

PPA1 catalyses a step that follows the step catalysed by NMNAT1 [PMID 11027696]; NMNAT2 [PMID 656444, 4130389, 6022858, 10542310, 12359228, 12801912 and 6 more]; NMNAT3 [PMID 10542310, 15533045, 17402747].
PPA1 catalyses a step that precedes the step catalysed by ATP5F1A [PMID 12110673]; ATP5F1B [PMID 12110673]; ATP5F1C [PMID 12110673]; ATP5F1D [PMID 12110673]; ATP5F1E [PMID 12110673]; ATP5MC1 [PMID 12110673]; ATP5MC2 [PMID 12110673]; ATP5MC3 [PMID 12110673]; ATP5ME [PMID 12110673]; ATP5MF [PMID 12110673]; ATP5MG [PMID 12110673]; ATP5PB [PMID 12110673]; ATP5PD [PMID 12110673]; ATP5PF [PMID 12110673]; ATP5PO [PMID 12110673]; ATP6V0A1 [PMID 9572882, 9916796, 10888887, 18157129, 18632794, 19113919]; ATP6V0B [PMID 9572882, 9916796, 10888887, 18157129, 18632794, 19113919]; ATP6V0C [PMID 9572882, 9916796, 10888887, 18157129, 18632794, 19113919]; ATP6V0D1 [PMID 9572882, 9916796, 10888887, 18157129, 18632794, 19113919]; ATP6V0E1 [PMID 9572882, 9916796, 10888887, 18157129, 18632794, 19113919]; ATP6V1A [PMID 9572882, 9916796, 10888887, 18157129, 18632794, 19113919]; ATP6V1B2 [PMID 9572882, 9916796, 10888887, 18157129, 18632794, 19113919]; ATP6V1C1 [PMID 9572882, 9916796, 10888887, 18157129, 18632794, 19113919]; ATP6V1D [PMID 9572882, 9916796, 10888887, 18157129, 18632794, 19113919]; ATP6V1E1 [PMID 9572882, 9916796, 10888887, 18157129, 18632794, 19113919].
PPA1 catalyses a step that precedes the step catalysed by ATP6V1F [PMID 9572882, 9916796, 10888887, 18157129, 18632794, 19113919]; ATP6V1G1 [PMID 9572882, 9916796, 10888887, 18157129, 18632794, 19113919]; ATP6V1H [PMID 9572882, 9916796, 10888887, 18157129, 18632794, 19113919]; ATPAF1 [PMID 12110673]; ATPAF2 [PMID 12110673]; CYBB; DUOX1 [PMID 10542310, 15533045, 15677770, 15972824]; DUOX2 [PMID 10542310, 15533045, 15677770, 15972824]; MT-ATP6 [PMID 12110673]; MT-ATP8 [PMID 12110673]; MTAP [PMID 656444, 2543672, 3091600, 4130389, 6022858, 6785752 and 8 more]; NOX1; NOX3; NOX4; NOX5; PHKA1; PHKA2; PHKB; PHKG1; PHKG2; PNP [PMID 114517, 412851, 656444, 1384322, 2104852, 3029074 and 7 more]; PYGB [PMID 656444, 2667896, 3346228, 4130389, 6022858, 10542310 and 5 more]; PYGL [PMID 656444, 2667896, 3346228, 4130389, 6022858, 9536091 and 6 more]; PYGM [PMID 656444, 2667896, 3346228, 3466902, 4130389, 6022858 and 6 more]; VPS9D1 [PMID 12110673].
PPA1 controls consumption of diphosphoric acid.
PPA1 controls production of hydrogenphosphate [PMID 656444, 4130389, 6022858, 10542310, 12801912, 15533045 and 3 more]; hydron.